CCL8
Organism: Homo sapiens
Protein name: C-C motif chemokine 8

Receptors in cell-cell communication lists:
- CCR1 (C-C chemokine receptor type 1): listed by Baccin 2019 (via LIANA), CellCall (via LIANA), CellChatDB (via LIANA), CellChatDB v2, CellPhoneDB (via LIANA), CellPhoneDB v5, CellTalkDB, Cellinker (via LIANA), ConnectomeDB2025, Guide to Pharmacology (via LIANA), ICELLNET (via LIANA), ICELLNET v2, Kirouac 2010 (via LIANA), LIANA consensus, LRdb, NicheNet v1, NicheNet v2, OmniPath ligrecextra, Pavlicev 2017, Qiao 2014, Ramilowski 2015, connectomeDB2020, iTALK; CCL signalling; secreted signaling; KEGG: hsa04060; Signaling by Chemokines; ligand-receptor; Chemokine: CC; secreted ligand; literature supported; stimulation; cytokine; PMID 24218476, 22633458, 10699158, 9115216, 8530354, 7545673, 12381680, 11994538
- CCR2 (C-C chemokine receptor type 2): listed by Baccin 2019 (via LIANA), CellCall (via LIANA), CellChatDB (via LIANA), CellChatDB v2, CellPhoneDB (via LIANA), CellPhoneDB v5, CellTalkDB, Cellinker (via LIANA), ConnectomeDB2025, Guide to Pharmacology (via LIANA), ICELLNET (via LIANA), ICELLNET v2, LIANA consensus, LRdb, NicheNet v1, NicheNet v2, OmniPath ligrecextra, Pavlicev 2017, Qiao 2014, Ramilowski 2015, connectomeDB2020, iTALK; CCL signalling; secreted signaling; KEGG: hsa04060; Signaling by Chemokines; ligand-receptor; Chemokine: CC; secreted ligand; literature supported; stimulation; cytokine; PMID 24218476, 22633458, 10699158, 12554737, 9115216, 12149192, 9346309, 9276730, 9195948, 15207250, 11264152, 8530354
- CCR5 (C-C chemokine receptor type 5): listed by Baccin 2019 (via LIANA), CellCall (via LIANA), CellPhoneDB (via LIANA), CellPhoneDB v5, CellTalkDB, Cellinker (via LIANA), ConnectomeDB2025, Guide to Pharmacology (via LIANA), ICELLNET (via LIANA), ICELLNET v2, LIANA consensus, LRdb, NicheNet v1, NicheNet v2, OmniPath ligrecextra, Pavlicev 2017, Qiao 2014, Ramilowski 2015, connectomeDB2020, iTALK; Signaling by Chemokines; ligand-receptor; Chemokine: CC; secreted ligand; literature supported; stimulation; cytokine; PMID 24218476, 22633458, 10699158, 12964882, 9790730, 9468473, 10477718, 10477710, 11264152, 16298345
- ACKR2 (Atypical chemokine receptor 2): listed by Baccin 2019 (via LIANA), CellChatDB (via LIANA), CellChatDB v2, CellPhoneDB (via LIANA), CellPhoneDB v5, CellTalkDB, Cellinker (via LIANA), ConnectomeDB2025, ICELLNET (via LIANA), ICELLNET v2, LIANA consensus, LRdb, NicheNet v1, NicheNet v2, OmniPath ligrecextra, Pavlicev 2017, Ramilowski 2015, connectomeDB2020, iTALK; CCL signalling; secreted signaling; Signaling by Chemokines; ligand-receptor; Chemokine: CC; secreted ligand; literature supported; stimulation; cytokine; PMID 26740381, 24218476, 22633458, 10699158, 9405404
- CCR3 (C-C chemokine receptor type 3): listed by Baccin 2019 (via LIANA), CellCall (via LIANA), CellPhoneDB (via LIANA), CellPhoneDB v5, CellTalkDB, Cellinker (via LIANA), ConnectomeDB2025, Guide to Pharmacology (via LIANA), ICELLNET v2, LIANA consensus, LRdb, NicheNet v1, NicheNet v2, OmniPath ligrecextra, Pavlicev 2017, Qiao 2014, Ramilowski 2015, connectomeDB2020, iTALK; Signaling by Chemokines; ligand-receptor; Chemokine: CC; secreted ligand; literature supported; stimulation; cytokine; PMID 24218476, 29281969, 10699158, 9005985, 12761559, 10488147, 16339911, 12149192, 8642344, 8676064, 8609214, 9712872, 9276730, 10854442
- ACKR4 (Atypical chemokine receptor 4): listed by Baccin 2019 (via LIANA), CellChatDB (via LIANA), CellChatDB v2, CellTalkDB, Cellinker (via LIANA), ConnectomeDB2025, LIANA consensus, LRdb, NicheNet v1, NicheNet v2, OmniPath ligrecextra, Ramilowski 2015, connectomeDB2020, iTALK; CCL signalling; secreted signaling; secreted ligand; literature supported; predicted; stimulation; cytokine; PMID 26740381, 10734104, 9405404
- ACKR1 (Atypical chemokine receptor 1): listed by CellChatDB (via LIANA), CellChatDB v2, CellPhoneDB (via LIANA), CellTalkDB, Cellinker (via LIANA), ConnectomeDB2025, LIANA consensus, LRdb, NicheNet v1, NicheNet v2, OmniPath ligrecextra, Qiao 2014, connectomeDB2020; CCL signalling; secreted signaling; secreted ligand; predicted; PMID 26740381, 13679391, 15358176
- CCR8 (C-C chemokine receptor type 8): listed by ConnectomeDB2025, NicheNet v1, NicheNet v2, OmniPath ligrecextra; inferred from the human pair; stimulation; PMID 21217759
- CCBP2: listed by Pavlicev 2017, Qiao 2014
- CCR10 (C-C chemokine receptor type 10): listed by Baccin 2019 (via LIANA), OmniPath ligrecextra; stimulation; PMID 9364936
- CCR4 (C-C chemokine receptor type 4): listed by Baccin 2019 (via LIANA), NicheNet v2
- DARC: listed by Ramilowski 2015, iTALK; literature supported; cytokine
- CCRL1: listed by Qiao 2014
- CXCR3 (C-X-C chemokine receptor type 3): listed by OmniPath ligrecextra; stimulation; PMID 9660793